CGAS/STING Pathway: A Novel Target for Cancer Therapy
The cGAS/STING Pathway: A Novel Target for Cancer Therapy. Yu Gan, et al. Front Immunol. 2021;12:795401. PMC8761794, F1

Overview of the cGAS-STING pathway. In the presence of various cytoplasmic DNAs, as a natural immunosensor, cGAS can bind to dsDNA to form a 2:2 cGAS-dsDNA complex, generating a second messenger cGAMP, which activates the STING protein at the endoplasmic reticulum. STING is then transferred from the endoplasmic reticulum via ERGIC to the Golgi apparatus, palmitoylated at two cysteine residues Cys88 and Cys91. Modified STING recruits TBK1 and IRF3. At the same time, STING also binds and stimulates IKK, triggering the transcriptional activation of NF-kB. Ultimately, it regulates the expression and secretion of pro-inflammatory cytokines such as IFN. Binding of IFN to IFNAR1/IFNAR2 activates JAK1, phosphorylates STAT, and induces the expression of ISG. Created with BioRender.com.

Automatic matches of the figure's words to Homo sapiens gene names (unchecked): IRF3, CXCL10, CCL5, OAS1, STAT2, STAT1, TNF, TBK1, IFNAR2, IFNAR1
